Organism: Agathobacter rectalis (strain ATCC 33656 / DSM 3377 / JCM 17463 / KCTC 5835 / VPI 0990) (Eubacterium rectale)

Sub-pathway: spermidine from putrescine
Step 1 of 1: Polyamine aminopropyltransferase, gene speE (EUBREC_3344), UniProt C4ZDU4, EC 2.5.1.16
  S-adenosyl 3-(methylsulfanyl)propylamine + putrescine = S-methyl-5'-thioadenosine + spermidine + H(+) [RHEA:12721]
  Location: Cytoplasm
  Evidence for the pathway: by sequence model

Pathway: spermidine biosynthesis (amine and polyamine biosynthesis) in Agathobacter rectalis (strain ATCC 33656 / DSM 3377 / JCM 17463 / KCTC 5835 / VPI 0990) (Eubacterium rectale).
